S-methylmethionine cycle

Organism: Oryza sativa
Source: Plant Reactome R-OSA-1119349; GO: S-methylmethionine cycle (GO:0033528)

S-methylmethionine cycle
Developed by Gramene.org

Parent pathway: Amino acid metabolism

Steps in order:

1. S-methyl-L-methionine+L-homocysteine->L-methionine
LHCYS + SMM → L-Met
Takes place in: cytosol
Catalyst: homocysteine S-methyltransferase, S-adenosylmethionine-homocysteine S-methyltransferase activity (EC 2.1.1.10)
L-homocysteine is converted to L-methionine by enzymatic activity of homocysteine S-methyltransferase.
Where:
  LHCYS = L-homocysteine
  SMM = S-methyl-L-methionine zwitterion
  L-Met = L-methionine zwitterion
  homocysteine S-methyltransferase = any of homocysteine S-methyltransferase protein (LOC_OS03G12110.1), homocysteine S-methyltransferase protein (LOC_OS12G41390.1) (Os12g0607000), homocysteine S-methyltransferase protein (LOC_OS10G28630.1) (Os10g0422200)
Follows, from another pathway: cystathionine beta-lyase (in Methionine biosynthesis II); plastid to cytosol transport (in Methionine biosynthesis II)
Followed by: step 2

2. Methionine S-methyltransferase
L-Met + AdoMet → AdoHcy + SMM
Takes place in: cytosol
Catalyst: methionine S-methyltransferase (LOC_OS05G01470.1) (Os05g0105000), methionine S-methyltransferase activity (EC 2.1.1.12)
L-methionine is conevrted to S-methyl-L-methionine by enzymatic activity of methionine S-methyltransferase.
Where:
  AdoMet = S-adenosyl-L-methionine zwitterion
  AdoHcy = S-adenosyl-L-homocysteine zwitterion
Followed by: step 1

Participating genes (4): LOC_Os03g12110, Os05g0105000, Os10g0422200, Os12g0607000